MNXR146130: L-Prolinylglycine (Pro-Gly) transport via ABC system (periplasm)

Reaction: L-prolinylglycine [side 1] + H(+) [side 1] + ADP [side 1] + phosphate [side 1] = L-prolinylglycine [side 2] + ATP [side 1] + H2O [side 1]
Mass and charge balanced. Transport between compartments.

The same reaction in each source database:
- BiGG PROGLYabcpp (L-Prolinylglycine (Pro-Gly) transport via ABC system (periplasm)): ADP C10H12N5O10P2 [cytosol] + H+ [cytosol] + Phosphate [cytosol] + L-Prolinylglycine [cytosol] = ATP C10H12N5O13P3 [cytosol] + H2O H2O [cytosol] + L-Prolinylglycine [periplasm]
